Peroxisome proliferator-activated receptor alpha (PPARA, UniProt Q07869)

Organism: Homo sapiens

Reactions it takes part in:
Peroxisome proliferator-activated receptor alpha => PPARA+RXRA
Fatty Acids => Peroxisome proliferator-activated receptor alpha

Regulation:
Peroxisome proliferator-activated receptor alpha inhibits (-) Nuclear factor NF-kappa-B p105 subunit

Function:
Ligand-activated transcription factor. Key regulator of lipid metabolism. Activated by the endogenous ligand 1-palmitoyl- 2-oleoyl-sn-glycerol-3-phosphocholine (16:0/18:1-GPC). Activated by oleylethanolamide, a naturally occurring lipid that regulates satiety. Receptor for peroxisome proliferators such as hypolipidemic drugs and fatty acids. Once activated by a ligand, the receptor binds to promoter elements of target genes. Regulates the peroxisomal beta-oxidation pathway of fatty acids. Functions as transcription activator for the acyl-CoA oxidase gene